Aclarubicin
KEGG drug group DG00699

Class:
* Antineoplastic
* DG01682  Anthracycline antineoplastic
* DG01529  Topoisomerase inhibitor

Members:
* D02756  Aclarubicin (USAN/INN)
* D01911  Aclarubicin hydrochloride (JP19)  <JP>

Comment:
* ATC code: L01DB04
